# References for The Aspartate:Alanine Exchanger (AAEx) Family (TC 2.A.81)

Abe, K., F. Ohnishi, K. Yagi, T. Nakajima, T. Higuchi, M. Sano, M. Machida, R.I. Sarker, and P.C. Maloney. (2002). Plasmid-encoded asp operon confers a proton motive metabolic cycle catalyzed by an aspartate-alanine exchange reaction. J. Bacteriol. 184: 2906-2913.
Nanatani, K., T. Fujiki, K. Kanou, M. Takeda-Shitaka, H. Umeyama, L. Ye, X. Wang, T. Nakajima, T. Uchida, P.C. Maloney, and K. Abe. (2007). Topology of AspT, the aspartate:alanine antiporter of Tetragenococcus halophilus, determined by site-directed fluorescence labeling. J. Bacteriol. 189: 7089-7097.
Rodionov, D.A., P. Hebbeln, A. Eudes, J. ter Beek, I.A. Rodionova, G.B. Erkens, D.J. Slotboom, M.S. Gelfand, A.L. Osterman, A.D. Hanson, and T. Eitinger. (2009). A novel class of modular transporters for vitamins in prokaryotes. J. Bacteriol. 191: 42-51.